3alpha-androstanediol (cpd23769) in ModelSEED biochemistry

formula C19H32O2, charge 0, mass 292.0; SMILES C[C@]12CC[C@@H](O)C[C@@H]1CC[C@@H]1[C@@H]2CC[C@]2(C)[C@@H](O)CC[C@@H]12; InChIKey CBMYJHIOYJEBSB-KHOSGYARSA-N

Synonyms: (3alpha,5alpha,17beta)-androstane-3,17-diol; 3alpha,17beta-dihydroxy-5alpha-androstane; 5-alpha-androstan-3alpha,17beta-diol; 5alpha-androstane-3alpha,17beta-diol; hombreol

MetaCyc CPD-13179; ChEBI 36713

Formed in:
- NADPH + H+ + Androsterone <=> NADP + 3alpha-androstanediol (rxn51492)
Consumed in:
- 3alpha-androstanediol + NAD-P-OR-NOP <=> H+ + Androstanolone + NADH-P-OR-NOP (rxn22725, EC 1.1.1.213)
- NADP + 3alpha-androstanediol <=> NADPH + H+ + Androstanolone (rxn37152, EC 1.1.1.213)
- NAD + 3alpha-androstanediol <=> NADH + H+ + Androstanolone (rxn37153, EC 1.1.1.213)
- NAD + 3alpha-androstanediol <=> NADH + H+ + Androsterone (rxn51485)